Organism: Homo sapiens
Source: Ramilowski location, location

Members (17):
- ATP11A, ATP9A, AVL9, DENND6A, DENND6B, NISCH, PHETA1, PHETA2, RAB11FIP1, RAB14, RABEP1, RABGEF1, RNF11, SGK3, TNIK, UNC13D, VIPAS39

Category: recycling endosome